MNXR114597: antibiotic-JI-20B:2-oxoglutarate aminotransferase

Reaction: 2-oxoglutarate (MNXM1368744) + H(+) (MNXM1) + Antibiotic JI-20B (MNXM42251) = 6'-Oxo-G418 (MNXM163694) + L-glutamate (MNXM741173)
Mass and charge balanced.
Compounds:
- 2-oxoglutarate (MNXM1368744; chebi:16810), C5H4O5, charge -2, SMILES O=C([O-])CCC(=O)C(=O)[O-]
- H(+) (MNXM1; mnx:PROTON), H, charge 1, SMILES [H+]
- Antibiotic JI-20B (MNXM42251; chebi:81282), C20H41N5O9, charge 0, SMILES CN[C@@H]1[C@@H](O)[C@@H](O[C@@H]2[C@@H](O)[C@H](O[C@H]3O[C@H]([C@@H](C)N)[C@@H](O)[C@H](O)[C@H]3N)[C@@H](N)C[C@H]2N)OC[C@]1(C)O
- 6'-Oxo-G418 (MNXM163694; chebi:172916), C20H38N4O10, charge 0, SMILES CN[C@@H]1[C@@H](O)[C@@H](O[C@@H]2[C@@H](O)[C@H](O[C@H]3O[C@H](C(C)=O)[C@@H](O)[C@H](O)[C@H]3N)[C@@H](N)C[C@H]2N)OC[C@]1(C)O
- L-glutamate (MNXM741173; chebi:29985), C5H8NO4, charge -1, SMILES [NH3+][C@@H](CCC(=O)[O-])C(=O)[O-]
EC numbers: 2.6.1.-

The same reaction in each source database:
- KEGG R11299 (antibiotic-JI-20B:2-oxoglutarate aminotransferase): 6'-Oxo-G418 + L-Glutamate <=> Antibiotic JI-20B + 2-Oxoglutarate
